A KEGG ortholog group

[Functional classification]
* KEGG Orthology (KO) > Brite Hierarchies > Protein families: signaling and cellular processes > Prokaryotic defense system
* Prokaryotic defense system > Toxin-antitoxin system (TA system) > Type II TA system > MazF-MazE

This ortholog is antitoxin MazE2.
KEGG ortholog K26982
Symbol: mazE2

[Genes in model organisms]
* Mycobacterium tuberculosis H37Rv: mazE2

[References]
* Zhu L et al. Characterization of mRNA interferases from Mycobacterium tuberculosis. J Biol Chem 281:18638-43 (2006) doi:10.1074/jbc.M512693200
